alisol B
Rattus norvegicus, Comparative Toxicogenomics Database, MeSH C457232

Interactions in context:
- [alisol A co-treated with alisol A 24-acetate co-treated with alisol B co-treated with alisol B 23-acetate co-treated with alisol C 23-acetate co-treated with alisol F co-treated with alisol F 24-acetate] results in decreased expression of ARRDC3 mRNA (PMID 33035272)
- [alisol A co-treated with alisol A 24-acetate co-treated with alisol B co-treated with alisol B 23-acetate co-treated with alisol C 23-acetate co-treated with alisol F co-treated with alisol F 24-acetate] results in increased expression of CHAC1 mRNA (PMID 33035272)
- [alisol A co-treated with alisol A 24-acetate co-treated with alisol B co-treated with alisol B 23-acetate co-treated with alisol C 23-acetate co-treated with alisol F co-treated with alisol F 24-acetate] results in decreased expression of CYP4A2 mRNA (PMID 33035272)
- [alisol A co-treated with alisol A 24-acetate co-treated with alisol B co-treated with alisol B 23-acetate co-treated with alisol C 23-acetate co-treated with alisol F co-treated with alisol F 24-acetate] results in increased expression of FABP12 mRNA (PMID 33035272)
- [alisol A co-treated with alisol A 24-acetate co-treated with alisol B co-treated with alisol B 23-acetate co-treated with alisol C 23-acetate co-treated with alisol F co-treated with alisol F 24-acetate] results in increased expression of FAM13A mRNA (PMID 33035272)
- [alisol A co-treated with alisol A 24-acetate co-treated with alisol B co-treated with alisol B 23-acetate co-treated with alisol C 23-acetate co-treated with alisol F co-treated with alisol F 24-acetate] results in decreased expression of GGT1 mRNA (PMID 33035272)
- [alisol A co-treated with alisol A 24-acetate co-treated with alisol B co-treated with alisol B 23-acetate co-treated with alisol C 23-acetate co-treated with alisol F co-treated with alisol F 24-acetate] results in increased expression of GREB1L mRNA (PMID 33035272)
- [alisol A co-treated with alisol A 24-acetate co-treated with alisol B co-treated with alisol B 23-acetate co-treated with alisol C 23-acetate co-treated with alisol F co-treated with alisol F 24-acetate] results in increased expression of HBA-A3 mRNA (PMID 33035272)
- [alisol A co-treated with alisol A 24-acetate co-treated with alisol B co-treated with alisol B 23-acetate co-treated with alisol C 23-acetate co-treated with alisol F co-treated with alisol F 24-acetate] results in increased expression of INSIG1 mRNA (PMID 33035272)
- [alisol A co-treated with alisol A 24-acetate co-treated with alisol B co-treated with alisol B 23-acetate co-treated with alisol C 23-acetate co-treated with alisol F co-treated with alisol F 24-acetate] results in decreased expression of KRT20 mRNA (PMID 33035272)
- [alisol A co-treated with alisol A 24-acetate co-treated with alisol B co-treated with alisol B 23-acetate co-treated with alisol C 23-acetate co-treated with alisol F co-treated with alisol F 24-acetate] results in decreased expression of LOX mRNA (PMID 33035272)
- [alisol A co-treated with alisol A 24-acetate co-treated with alisol B co-treated with alisol B 23-acetate co-treated with alisol C 23-acetate co-treated with alisol F co-treated with alisol F 24-acetate] results in increased expression of MAPK7 mRNA (PMID 33035272)
- [alisol A co-treated with alisol A 24-acetate co-treated with alisol B co-treated with alisol B 23-acetate co-treated with alisol C 23-acetate co-treated with alisol F co-treated with alisol F 24-acetate] results in increased expression of MCPT10 mRNA (PMID 33035272)
- [alisol A co-treated with alisol A 24-acetate co-treated with alisol B co-treated with alisol B 23-acetate co-treated with alisol C 23-acetate co-treated with alisol F co-treated with alisol F 24-acetate] results in increased expression of MPP7 mRNA (PMID 33035272)
- [alisol A co-treated with alisol A 24-acetate co-treated with alisol B co-treated with alisol B 23-acetate co-treated with alisol C 23-acetate co-treated with alisol F co-treated with alisol F 24-acetate] results in decreased expression of MYBL1 mRNA (PMID 33035272)
- [alisol A co-treated with alisol A 24-acetate co-treated with alisol B co-treated with alisol B 23-acetate co-treated with alisol C 23-acetate co-treated with alisol F co-treated with alisol F 24-acetate] results in increased expression of NOCT mRNA (PMID 33035272)
- [alisol A co-treated with alisol A 24-acetate co-treated with alisol B co-treated with alisol B 23-acetate co-treated with alisol C 23-acetate co-treated with alisol F co-treated with alisol F 24-acetate] results in decreased expression of NR1D1 mRNA (PMID 33035272)
- [alisol A co-treated with alisol A 24-acetate co-treated with alisol B co-treated with alisol B 23-acetate co-treated with alisol C 23-acetate co-treated with alisol F co-treated with alisol F 24-acetate] results in decreased expression of S100A9 mRNA (PMID 33035272)
- [alisol A co-treated with alisol A 24-acetate co-treated with alisol B co-treated with alisol B 23-acetate co-treated with alisol C 23-acetate co-treated with alisol F co-treated with alisol F 24-acetate] results in decreased expression of VXN mRNA (PMID 33035272)

Effects on cell and tissue processes:
- [[alisol A co-treated with alisol A 24-acetate co-treated with alisol B co-treated with alisol B 23-acetate co-treated with alisol C 23-acetate co-treated with alisol F co-treated with alisol F 24-acetate] results in increased negative regulation of cholesterol biosynthetic process] which results in decreased abundance of Cholesterol, in Serum (PMID 33035272)
- [[alisol A co-treated with alisol A 24-acetate co-treated with alisol B co-treated with alisol B 23-acetate co-treated with alisol C 23-acetate co-treated with alisol F co-treated with alisol F 24-acetate] results in increased negative regulation of cholesterol biosynthetic process] which results in decreased abundance of Cholesterol, LDL, in Serum (PMID 33035272)
